Organism: Bartonella henselae (strain ATCC 49882 / DSM 28221 / CCUG 30454 / Houston 1) (Rochalimaea henselae)

Sub-pathway: pyridoxal 5'-phosphate from pyridoxamine 5'-phosphate
Step 1 of 1: Pyridoxine/pyridoxamine 5'-phosphate oxidase, gene pdxH (BH04290), UniProt Q6G4D7, EC 1.4.3.5
  pyridoxamine 5'-phosphate + O2 + H2O = pyridoxal 5'-phosphate + H2O2 + NH4(+) [RHEA:15817]
  pyridoxine 5'-phosphate + O2 = pyridoxal 5'-phosphate + H2O2 [RHEA:15149]
  Cofactors: FMN
  Function: Catalyzes the oxidation of either pyridoxine 5'-phosphate (PNP) or pyridoxamine 5'-phosphate (PMP) into pyridoxal 5'-phosphate (PLP).
  Evidence for the pathway: by sequence model

Sub-pathway: pyridoxal 5'-phosphate from pyridoxine 5'-phosphate
Step 1 of 1: Pyridoxine/pyridoxamine 5'-phosphate oxidase, gene pdxH (BH04290), UniProt Q6G4D7, EC 1.4.3.5
  pyridoxamine 5'-phosphate + O2 + H2O = pyridoxal 5'-phosphate + H2O2 + NH4(+) [RHEA:15817]
  pyridoxine 5'-phosphate + O2 = pyridoxal 5'-phosphate + H2O2 [RHEA:15149]
  Cofactors: FMN
  Function: Catalyzes the oxidation of either pyridoxine 5'-phosphate (PNP) or pyridoxamine 5'-phosphate (PMP) into pyridoxal 5'-phosphate (PLP).
  Evidence for the pathway: by sequence model

Pathway: pyridoxal 5'-phosphate salvage (cofactor metabolism) in Bartonella henselae (strain ATCC 49882 / DSM 28221 / CCUG 30454 / Houston 1) (Rochalimaea henselae).
